EC 2.7.7.12: UDP-glucose-hexose-1-phosphate uridylyltransferase (BRENDA) (part 1 of 4)
Reaction: UDP-alpha-D-glucose + alpha-D-galactose 1-phosphate = alpha-D-glucose 1-phosphate + UDP-alpha-D-galactose
Class: Transferases > Transferring phosphorus-containing groups > Nucleotidyltransferases
Synonyms: galactose 1-phosphate uridylyltransferase, galactose-1-phosphate uridyl transferase, galactose-1-phosphate uridyl trensferase, galactose-1-phosphate uridyltransferase, galactose-1-phosphate uridylyltransferase, galactose-1-phosphate:uridyltransferase, GALT, GALT enzyme, GalT1, GalT2, hexose 1-phosphate uridyltransferase, hexose 1-phosphate uridylyltransferase, hexose-1-phosphate uridylyltransferase, UDP-Glc-hexose-1-P uridylyltransferase, UDP-glucose-hexose-1-P uridylyltransferase, UDPGlc:Gal-1-P uridylyltransferase, UDPglucose-hexose-1-phosphate uridylyltransferase, UDPglucose:alpha-D-galactose-1-phosphate uridylyltransferase, uridine diphosphoglucose:alpha-D-galactose-1-phosphate uridilyltransferase, uridyl transferase, uridyltransferase, uridylylgalactose-1-P uridylyltransferase, uridylyltransferase, hexose 1-phosphate
BRENDA pathways: degradation of hexoses
KEGG pathways: Amino sugar and nucleotide sugar metabolism; Galactose metabolism
MetaCyc pathways: D-galactose degradation I (Leloir pathway); stachyose degradation

Protein:
- Saccharomyces cerevisiae, Saccharomyces cerevisiae 106-3D, Glycine max, Escherichia coli, Homo sapiens, Capra hircus, Chlorocebus aethiops, Equus caballus, Rattus norvegicus, Galdieria sulphuraria, Gracilaria changii [Fukasawa 1982, Feusi 1999, Arabshahi 1986, Wedekind 1994, Segawa 1979, Mayes 1966, Helmer 1981, Williams 1978, Kelly 1981, Chowdhury 1979, Ellis 1983, Frey 1982, Daude 1996, Wells 1997, Davit-Spraul 1994, Gross 1995, Ruzicka 1995, Quimby 1996, Geeganage 1998, Riehman 2001, Geeganage 2002, Coffee 2006, Prodan-Zitnik 2009, Lindhout 2010, McCorvie 2011]
- further papers [Siow 2012]
- 2 different allelic variants : Duarte-1, D1, and Duarte-2, D2; Homo sapiens [Podskarbi 1996]
- 3 isozymes; Homo sapiens [Williams 1982, Banroques 1981]
- Holstein cow, non-lactating; Bos taurus [Kelly 1981]
- calf; Bos taurus [Mayes 1966, Mayes 1976, Ellis 1983]
- constitutive expression; Bifidobacterium bifidum [Lee 1978]
- cv. Burpee's Hybrid; Cucumis melo [Feusi 1999]
- female; Oryctolagus cuniculus [Kelly 1981]
- galT gene; Escherichia coli [Tamada 1994]
- gene galt; Gracilariopsis lemaneiformis [Li 2010]
- male Hartley; Cavia porcellus, Cavia porcellus Hartley [Kelly 1981]
- male Wistar; Rattus norvegicus [Kelly 1981]
- male castrated; Ovis aries [Kelly 1981]
- missense mutant N314D, Duarte allele; Homo sapiens [Lai 1998]
- native galactosemic Q188R mutant; Homo sapiens [Lai 1999]
- native galactosemic R333W mutant; native galactosemic Q188R mutant; Homo sapiens [Elsevier 1996]
- native galactosemic R333W mutant; native galactosemic Q188R mutant; native mutant F171S; missense mutant N314D, Duarte allele; Homo sapiens [Christacos 2002]
- native mutant F171S; Homo sapiens [Crews 2000]
- native mutant H166G; Escherichia coli [Arabshahi 1996, Ruzicka 1998]
- operator-constitutive mutant strain C81-2; Escherichia coli [Saito 1967]
- serovar 5b; Actinobacillus pleuropneumoniae, Actinobacillus pleuropneumoniae L20 [Quan 2018, Zhang 2018]
- several galactosemic mutants; missense mutant N314D, Duarte allele; Homo sapiens [Shin 1999]
- Galt (A2AMS3); Mus musculus [Balakrishnan 2016]
- GALT (P07902); Homo sapiens [Karas-Kuzelicki 2008, Carney 2009, McCorvie 2013, Choi 2014, McCorvie 2016, Papachristoforou 2014, Tran 2015, Janes 2020, De Lucca 2019]
- galT (P09148); Escherichia coli [Thoden 1997, Wedekind 1996, Geeganage 1999]
- galT (P09148) (Protein Data Base: 1HXQ, three-dimensional model of the Escherichia coli enzyme-UMP-crystal); Escherichia coli [Lai 1999]
- galT (P09148) (galT gene); Escherichia coli [Geeganage 2000]
- Galt (P43424); Rattus norvegicus [Rasmussen 2020]
- Galt (Q03249); Mus musculus [Chen 2017]
- Galt (Q03249) (galT gene); Mus musculus [Leslie 2001]
- galT2 (M4M7K7), galT1 (M4MCS2); Bifidobacterium bifidum, Bifidobacterium bifidum PRL2010 [De Bruyn 2013]
- PAE1184 (Q8ZXN7); Pyrobaculum aerophilum, Pyrobaculum aerophilum DSM 7523, Pyrobaculum aerophilum ATCC 51768 [Satomura 2012, Ohshida 2020]

Reaction and mechanism:
- UDP-alpha-D-glucose + alpha-D-galactose 1-phosphate = alpha-D-glucose 1-phosphate + UDP-alpha-D-galactose (Gln168 engages hydrogen bonding with the phosphoryl oxygen of the UMP moiety in the covalently formed reaction intermediate UMP-enzyme, UMP is bound to His166); Escherichia coli [Wedekind 1996, Geeganage 1998, Geeganage 2002]
- UDP-alpha-D-glucose + alpha-D-galactose 1-phosphate = alpha-D-glucose 1-phosphate + UDP-alpha-D-galactose (Pro185 has a critical role in facilitating the transferase reaction); Escherichia coli, Homo sapiens [Quimby 1996]
- UDP-alpha-D-glucose + alpha-D-galactose 1-phosphate = alpha-D-glucose 1-phosphate + UDP-alpha-D-galactose (SH-group in the active site); Escherichia coli [Chowdhury 1979]
- UDP-alpha-D-glucose + alpha-D-galactose 1-phosphate = alpha-D-glucose 1-phosphate + UDP-alpha-D-galactose (active site nucleophil H166); Homo sapiens, Escherichia coli [Wells 1997, Thoden 1997, Geeganage 2002]
- UDP-alpha-D-glucose + alpha-D-galactose 1-phosphate = alpha-D-glucose 1-phosphate + UDP-alpha-D-galactose (active site structure, enzyme complexed with UDP-galactose); Escherichia coli [Geeganage 2000, Geeganage 2002]
- UDP-alpha-D-glucose + alpha-D-galactose 1-phosphate = alpha-D-glucose 1-phosphate + UDP-alpha-D-galactose (active site triad: His164, His165, and His166, with His166 as nulceophilic catalyst, highly conserved); Escherichia coli [Geeganage 1999, Geeganage 2002]
- UDP-alpha-D-glucose + alpha-D-galactose 1-phosphate = alpha-D-glucose 1-phosphate + UDP-alpha-D-galactose (active site: C160SNPHP165); Escherichia coli [Geeganage 2002]
- UDP-alpha-D-glucose + alpha-D-galactose 1-phosphate = alpha-D-glucose 1-phosphate + UDP-alpha-D-galactose (amino acid residues of both subunits contribute to the active site); Escherichia coli [Thoden 1997]
- UDP-alpha-D-glucose + alpha-D-galactose 1-phosphate = alpha-D-glucose 1-phosphate + UDP-alpha-D-galactose (double-displacement mechanism); Escherichia coli [Arabshahi 1986, Frey 1982, Wedekind 1996, Geeganage 1999, Geeganage 2000]
- UDP-alpha-D-glucose + alpha-D-galactose 1-phosphate = alpha-D-glucose 1-phosphate + UDP-alpha-D-galactose (formation of a stable nucleotidylated histidine intermediate); Escherichia coli [Wedekind 1996, Geeganage 2002]
- UDP-alpha-D-glucose + alpha-D-galactose 1-phosphate = alpha-D-glucose 1-phosphate + UDP-alpha-D-galactose (mechanism model); Escherichia coli [Wedekind 1996]
- UDP-alpha-D-glucose + alpha-D-galactose 1-phosphate = alpha-D-glucose 1-phosphate + UDP-alpha-D-galactose (mechanism, modeling); Homo sapiens [Lai 1999]
- UDP-alpha-D-glucose + alpha-D-galactose 1-phosphate = alpha-D-glucose 1-phosphate + UDP-alpha-D-galactose (mutant H166G, random equilibrium, intrinsically ordered substrate binding mechanism, ping pong kinetics); Escherichia coli [Ruzicka 1998]
- UDP-alpha-D-glucose + alpha-D-galactose 1-phosphate = alpha-D-glucose 1-phosphate + UDP-alpha-D-galactose (ping pong bi bi kinetic model); Escherichia coli [Frey 1982, Geeganage 2002]
- UDP-alpha-D-glucose + alpha-D-galactose 1-phosphate = alpha-D-glucose 1-phosphate + UDP-alpha-D-galactose (ping-pong catalytic mechanism, a UMP group is transferred from UDP-glucose to His186 in the active site of the enzyme, overview); Homo sapiens [McCorvie 2011]
- UDP-alpha-D-glucose + alpha-D-galactose 1-phosphate = alpha-D-glucose 1-phosphate + UDP-alpha-D-galactose (ping-pong catalytic mechanism, overview. A UMP group is transferred from UDP-glucose to His166 in the active site of the enzyme); Escherichia coli [McCorvie 2011]
- UDP-alpha-D-glucose + alpha-D-galactose 1-phosphate = alpha-D-glucose 1-phosphate + UDP-alpha-D-galactose (reaction mechanism of Duarte mutant N314D); Homo sapiens [Lai 1998]

Natural substrates and products:
- UDP-alpha-D-glucose + alpha-D-galactose 1-phosphate -> alpha-D-glucose 1-phosphate + UDP-alpha-D-galactose (the enzyme is involved in galactose metabolism via the Leloir pathway); Pyrobaculum aerophilum, Pyrobaculum aerophilum ATCC 51768 [Ohshida 2020]
- UDP-alpha-D-glucose + alpha-D-galactose 1-phosphate <=> alpha-D-glucose 1-phosphate + UDP-alpha-D-galactose; Pyrobaculum aerophilum, Pyrobaculum aerophilum DSM 7523, Escherichia coli, Homo sapiens, Gracilariopsis lemaneiformis, Gracilaria changii [Satomura 2012, McCorvie 2011, Li 2010, Siow 2012]
- UDP-glucose + alpha-D-galactose 1-phosphate -> alpha-D-glucose 1-phosphate + UDP-galactose (essential enzyme in galactose metabolism, deficiency causes genetic disorder galactosemia, e.g. mutant Duarte variant); Homo sapiens [Shin 1999]
- UDP-glucose + alpha-D-galactose 1-phosphate <=> alpha-D-glucose 1-phosphate + UDP-galactose; Glycine max, Escherichia coli, Homo sapiens [Feusi 1999, Arabshahi 1986, Geeganage 2002]
- UDP-glucose + alpha-D-galactose 1-phosphate <=> alpha-D-glucose 1-phosphate + UDP-galactose (2nd step of Leloir pathway); Homo sapiens, Escherichia coli, Saccharomyces cerevisiae [Williams 1982, Frey 1982]
- UDP-glucose + alpha-D-galactose 1-phosphate <=> alpha-D-glucose 1-phosphate + UDP-galactose (central enzyme in the classical Lelior pathway, but not in galactose metabolsim); Cucumis melo [Feusi 1999]
- UDP-glucose + alpha-D-galactose 1-phosphate <=> alpha-D-glucose 1-phosphate + UDP-galactose (essential enzyme in galactose metabolism, deficiency causes genetic disorder galactosemia, e.g. mutant Duarte variant); Homo sapiens [Daude 1996, Podskarbi 1996, Wells 1997, Lai 1998, Christacos 2002]
- UDP-glucose + alpha-D-galactose 1-phosphate <=> alpha-D-glucose 1-phosphate + UDP-galactose (galactosemia with altered activity of the follicle-stimulating hormone FSH); Homo sapiens [Daude 1996]
- UDP-glucose + alpha-D-galactose 1-phosphate <=> alpha-D-glucose 1-phosphate + UDP-galactose (important step in galactose metabolism); Homo sapiens, Bos taurus [Mayes 1966]
- UDP-glucose + alpha-D-galactose 1-phosphate <=> alpha-D-glucose 1-phosphate + UDP-galactose (involved in conversion of galactose into alpha-D-glucose 1-phosphate, Leloir pathway); Bifidobacterium bifidum, Galdieria sulphuraria, Escherichia coli [Lee 1978, Gross 1995, Geeganage 1998]
- UDP-glucose + alpha-D-galactose 1-phosphate <=> alpha-D-glucose 1-phosphate + UDP-galactose (involved in the biosynthesis of follicle-stimulating hormone FSH); Homo sapiens [Daude 1996]
- UDP-glucose + alpha-D-galactose 1-phosphate <=> alpha-D-glucose 1-phosphate + UDP-galactose (transcriptional regulation is complex and not directly induced by substrate levels); Mus musculus [Leslie 2001]
- UTP + alpha-D-galactose 1-phosphate -> diphosphate + UDP-alpha-D-galactose; Homo sapiens [Lindhout 2010]

Substrates and products:
- inverse relationship between enzyme activity and galactose sensitivity; Homo sapiens [Riehman 2001]
- no activity with ADP-glucose or GDP-glucose; Escherichia coli, Bifidobacterium bifidum, Bos taurus [Saito 1967, Lee 1978, Mayes 1966]
- no activity with CDP-glucose; Bifidobacterium bifidum [Lee 1978]
- no activity with UDP-xylose, ADP-glucose, and galactose 6-phosphate; Galdieria sulphuraria [Gross 1995]
- no activity with fructose 1-phosphate and galactose 6-phosphate; Escherichia coli, Bos taurus [Saito 1967, Mayes 1966]
- no activity with ribose 1-phosphate and mannose 6-phosphate; Escherichia coli [Saito 1967]
- no activity with xylose 1-phosphate, and IDP-glucose; Bos taurus [Mayes 1966]
- no substrates: N-acetyl-alpha-D-galactose 1-phosphate, N-acetyl-alpha-D-glucose 1-phosphate; Bifidobacterium bifidum, Bifidobacterium bifidum PRL2010 [De Bruyn 2013]
- the enzyme has a strict requirement for UDP-glucose or UDP-galactose as substrates, while GDP-glucose, ADP-glucose, TDP-glucose, CDP-glucose, UDPxylose, and UDP-mannose are all unable to support activity; Escherichia coli, Homo sapiens [McCorvie 2011]
- alpha-D-glucose 1-phosphate + UDP-alpha-D-galactose <=> UDP-alpha-D-glucose + alpha-D-galactose 1-phosphate; Gracilaria changii, Homo sapiens [Siow 2012, McCorvie 2013]
- CDP-glucose + alpha-D-galactose 1-phosphate -> alpha-D-glucose 1-phosphate + CDP-galactose (low activity); Bos taurus [Mayes 1966]
- CDP-glucose + alpha-D-galactose 1-phosphate -> alpha-D-glucose 1-phosphate + CDP-galactose (no activity); Bifidobacterium bifidum [Lee 1978]
- TDP-glucose + alpha-D-galactose 1-phosphate -> alpha-D-glucose 1-phosphate + TDP-galactose (no activity); Escherichia coli [Saito 1967]
- TDP-glucose + alpha-D-galactose 1-phosphate <=> alpha-D-glucose 1-phosphate + TDP-galactose (8.7% activity compared to UDP-glucose); Bos taurus [Mayes 1966]
- TDP-glucose + alpha-D-galactose 1-phosphate <=> alpha-D-glucose 1-phosphate + TDP-galactose (reaction at 60% the rate of UDP-glucose); Bifidobacterium bifidum [Lee 1978]
- UDP-alpha-D-glucose + alpha-D-galactose 1-phosphate -> alpha-D-glucose 1-phosphate + UDP-alpha-D-galactose; Bifidobacterium bifidum, Bifidobacterium bifidum PRL2010 [De Bruyn 2013]
- UDP-alpha-D-glucose + alpha-D-galactose 1-phosphate -> alpha-D-glucose 1-phosphate + UDP-alpha-D-galactose (binding of the glucose moiety of the substrate, but not the UDP moiety, gives rise to a large structural change around the active site); Pyrobaculum aerophilum, Pyrobaculum aerophilum ATCC 51768 [Ohshida 2020]
- UDP-alpha-D-glucose + alpha-D-galactose 1-phosphate <=> alpha-D-glucose 1-phosphate + UDP-alpha-D-galactose; Homo sapiens [McCorvie 2013]
- UDP-alpha-D-glucose + N-acetyl-alpha-D-galactosamine 1-phosphate -> alpha-D-glucose 1-phosphate + UDP-N-acetyl-alpha-D-galactosamine; Bifidobacterium bifidum, Bifidobacterium bifidum PRL2010 [De Bruyn 2013]
- UDP-alpha-D-glucose + N-acetyl-alpha-D-glucosamine 1-phosphate -> alpha-D-glucose 1-phosphate + UDP-N-acetyl-alpha-D-glucosamine; Bifidobacterium bifidum, Bifidobacterium bifidum PRL2010 [De Bruyn 2013]
- UDP-alphaS-glucose + alpha-D-galactose 1-phosphate <=> alpha-D-glucose 1-phosphate + UDP-alphaS-galactose ((Rp1)-UDP-alphaS-glucose; product: (Rp1)-UDP-alphaS-galactose); Escherichia coli [Arabshahi 1986]
- UDP-alphaS-glucose + alpha-D-galactose 1-phosphate <=> alpha-D-glucose 1-phosphate + UDP-alphaS-galactose ((Rp1)-UDP-alphaS-glucose; product: i.e. uridine 5'-(1-thiodiphosphate) galactose); Escherichia coli [Arabshahi 1986]
- UDP-alphaS-glucose + alpha-D-galactose 1-phosphate <=> alpha-D-glucose 1-phosphate + UDP-alphaS-galactose (i.e. uridine 5'-(1-thiodiphosphate) glucose; product: (Rp1)-UDP-alphaS-galactose); Escherichia coli [Arabshahi 1986]
- UDP-alphaS-glucose + alpha-D-galactose 1-phosphate <=> alpha-D-glucose 1-phosphate + UDP-alphaS-galactose (i.e. uridine 5'-(1-thiodiphosphate) glucose; product: i.e. uridine 5'-(1-thiodiphosphate) galactose); Escherichia coli [Arabshahi 1986]
- UDP-alphaS-glucose + alpha-D-galactose 1-phosphate <=> alpha-D-glucose 1-phosphate + UDP-alphaS-galactose (stereochemistry: enzyme accepts (Rp)-UDP-alphaS-glucose converting it to (Rp)-UDP-alphaS-galactose, the overall retention of configuration arises from inversion in each of the two steps; product: (Rp1)-UDP-alphaS-galactose); Escherichia coli [Arabshahi 1986]
- UDP-alphaS-glucose + alpha-D-galactose 1-phosphate <=> alpha-D-glucose 1-phosphate + UDP-alphaS-galactose (stereochemistry: enzyme accepts (Rp)-UDP-alphaS-glucose converting it to (Rp)-UDP-alphaS-galactose, the overall retention of configuration arises from inversion in each of the two steps; product: i.e. uridine 5'-(1-thiodiphosphate) galactose); Escherichia coli [Arabshahi 1986]
- UDP-glucose + 2-methylimidazole <=> uridine 5'-phospho-2-methylimidazole + alpha-D-glucose 1-phosphate (kinetic study); Escherichia coli [Ruzicka 1998]
- UDP-glucose + 2-methylimidazole <=> uridine 5'-phospho-2-methylimidazole + alpha-D-glucose 1-phosphate (mutant H166G, i.e. UDP-hexose synthase); Escherichia coli [Ruzicka 1998]
- UDP-glucose + 4-methylimidazole <=> uridine 5'-phospho-4-methylimidazole + alpha-D-glucose 1-phosphate (kinetic study); Escherichia coli [Ruzicka 1998]
- UDP-glucose + 4-methylimidazole <=> uridine 5'-phospho-4-methylimidazole + alpha-D-glucose 1-phosphate (mutant H166G, i.e. UDP-hexose synthase); Escherichia coli [Ruzicka 1998]
- UDP-glucose + alpha-D-galactose 1-phosphate <=> alpha-D-glucose 1-phosphate + UDP-galactose; Saccharomyces cerevisiae, Saccharomyces cerevisiae 106-3D, Cucumis melo, Escherichia coli, Homo sapiens, Bos taurus, Cavia porcellus, Rattus norvegicus, Oryctolagus cuniculus, Ovis aries, Capra hircus, Equus caballus, Chlorocebus aethiops, Cavia porcellus Hartley, Mus musculus [Fukasawa 1982, Feusi 1999, Wedekind 1994, Segawa 1979, Mayes 1966, Mayes 1976, Helmer 1981, Williams 1982, Williams 1978, Kelly 1981, Chowdhury 1979, Ellis 1983, Banroques 1981, Frey 1982, Arabshahi 1996, Daude 1996, Podskarbi 1996, Wells 1997, Lai 1998, Leslie 2001, Thoden 1997, Wedekind 1996, Davit-Spraul 1994, Ruzicka 1995, Quimby 1996]
- UDP-glucose + alpha-D-galactose 1-phosphate <=> alpha-D-glucose 1-phosphate + UDP-galactose; further papers [Elsevier 1996, Geeganage 1999, Crews 2000, Geeganage 2000, Riehman 2001, Christacos 2002]
- UDP-glucose + alpha-D-galactose 1-phosphate <=> alpha-D-glucose 1-phosphate + UDP-galactose (2-step mechanism); Homo sapiens [Lai 1999]
- UDP-glucose + alpha-D-galactose 1-phosphate <=> alpha-D-glucose 1-phosphate + UDP-galactose (formation of a covalent uridylyl-enzyme intermediate, i.e. UMP-enzyme); Escherichia coli [Arabshahi 1986, Geeganage 1998, Geeganage 2002]
- UDP-glucose + alpha-D-galactose 1-phosphate <=> alpha-D-glucose 1-phosphate + UDP-galactose (highly specific for the substrates); Escherichia coli, Bifidobacterium bifidum, Galdieria sulphuraria [Saito 1967, Lee 1978, Gross 1995]
- UDP-glucose + alpha-D-galactose 1-phosphate <=> alpha-D-glucose 1-phosphate + UDP-galactose (recombinant bifunctional chimeric fusion protein); Escherichia coli [Tamada 1994]
- UDP-glucose + alpha-D-galactose 1-phosphate <=> alpha-D-glucose 1-phosphate + UDP-galactose (stereochemistry: enzyme accepts (Rp)-UDP-alphaS-glucose converting it to (Rp)-UDP-alphaS-galactose, the overall retention of configuration arises from inversion in each of the two steps); Escherichia coli [Arabshahi 1986]
- UDP-glucose + D-galactose 1-phosphate -> D-glucose 1-phosphate + UDP-galactose; Homo sapiens [Prodan-Zitnik 2009]
- UDP-glucose + imidazole <=> uridine 5'-phosphoimidazole + alpha-D-glucose 1-phosphate (equilibrium study and constants); Escherichia coli [Arabshahi 1996, Ruzicka 1998]
- UDP-glucose + imidazole <=> uridine 5'-phosphoimidazole + alpha-D-glucose 1-phosphate (mutant H166A); Escherichia coli [Ruzicka 1998]
- UDP-glucose + imidazole <=> uridine 5'-phosphoimidazole + alpha-D-glucose 1-phosphate (mutant H166G, i.e. UDP-hexose synthase); Escherichia coli [Arabshahi 1996, Ruzicka 1998]
- UDP-glucose + imidazole <=> uridine 5'-phosphoimidazole + alpha-D-glucose 1-phosphate (wild-type, 800fold reduced activity compared to normal reaction intermediate uridylyl-enzyme as substrate, pH-dependent); Escherichia coli [Geeganage 2002]
- uridine 5'-phospho-2,4,5-trimethylimidazole + alpha-D-glucose 1-phosphate <=> UDP-glucose + 2,4,5-trimethylimidazole (kinetic study); Escherichia coli [Ruzicka 1998]
- uridine 5'-phospho-2,4,5-trimethylimidazole + alpha-D-glucose 1-phosphate <=> UDP-glucose + 2,4,5-trimethylimidazole (mutant H166G, i.e. UDP-hexose synthase); Escherichia coli [Ruzicka 1998]
- uridine 5'-phospho-2-methylimidazole + alpha-D-glucose 1-phosphate <=> UDP-glucose + 2-methylimidazole (kinetic study); Escherichia coli [Ruzicka 1998]
- uridine 5'-phospho-2-methylimidazole + alpha-D-glucose 1-phosphate <=> UDP-glucose + 2-methylimidazole (mutant H166G, i.e. UDP-hexose synthase); Escherichia coli [Ruzicka 1998]
- uridine 5'-phospho-3-methylimidazole + alpha-D-glucose 1-phosphate <=> UDP-glucose + 3-methylimidazole (kinetic study); Escherichia coli [Ruzicka 1998]
- uridine 5'-phospho-3-methylimidazole + alpha-D-glucose 1-phosphate <=> UDP-glucose + 3-methylimidazole (mutant H166G, i.e. UDP-hexose synthase); Escherichia coli [Ruzicka 1998]
- uridine 5'-phospho-4-methylimidazole + alpha-D-glucose 1-phosphate <=> UDP-glucose + 4-methylimidazole (kinetic study); Escherichia coli [Ruzicka 1998]
- uridine 5'-phospho-4-methylimidazole + alpha-D-glucose 1-phosphate <=> UDP-glucose + 4-methylimidazole (mutant H166G, i.e. UDP-hexose synthase); Escherichia coli [Ruzicka 1998]
- uridine 5'-phospho-5-methylimidazole + alpha-D-glucose 1-phosphate <=> UDP-glucose + 5-methylimidazole (kinetic study); Escherichia coli [Ruzicka 1998]
- uridine 5'-phospho-5-methylimidazole + alpha-D-glucose 1-phosphate <=> UDP-glucose + 5-methylimidazole (mutant H166G, i.e. UDP-hexose synthase); Escherichia coli [Ruzicka 1998]

References:
[Fukasawa 1982] Fukasawa, T.; Segawa, T.; Nogi, Y. Uridine diphosphate glucose-4-epimerase and galactose-1-phosphate uridylyltransferase from Saccharomyces cerevisiae (1982), Methods Enzymol., 89, 584-592.
[Tamada 1994] Tamada, Y.; Swanson, B.A.; Arabshahi, A.; Frey, P.A. Preparation and characterization of a bifunctional fusion enzyme composed of UDP-galactose 4-epimerase and galactose-1-P uridylyltransferase (1994), Bioconjug. Chem., 5, 660-665.
[Feusi 1999] Feusi, M.E.S.; Burton, J.D.; Williamson, J.D.; Pharr, D.M. Galactosyl-sucrose metabolism and UDP-galactose pyrophosphorylase from Cucumis melo L. fruit (1999), Physiol. Plant., 106, 9-16.
[Saito 1967] Saito, S.; Ozutsumi, M.; Kurahashi, K. Galactose 1-phosphate uridylyltransferase of Escherichia coli. II. Further purification and characterization (1967), J. Biol. Chem., 242, 2362-2368.
[Arabshahi 1986] Arabshahi, A.; Brody, R.S.; Smallwood, A.; Tsai, T.C.; Frey, P.A. Galactose-1-phosphate uridylyltransferase. Purification of the enzyme and stereochemical course of each step of the double-displacement mechanism (1986), Biochemistry, 25, 5583-5589.
[Wedekind 1994] Wedekind, J.E.; Frey, P.A.; Rayment, I. Crystallization and preliminary crystallographic analysis of galactose-1-phosphate uridylyltransferase from Escherichia coli (1994), Acta Crystallogr. Sect. D, 50, 329-331.
[Lee 1978] Lee, L.; Kimura, A.; Tochikura, T. Purification and properties of hexose 1-phosphate uridylyltransferase from Bifidobacterium bifidum (1978), Agric. Biol. Chem., 42, 723-730.
[Segawa 1979] Segawa, T.; Fukasawa, T. The enzymes of the galactose cluster in Saccharomyces cerevisiae. Purification and characterization of galactose-1-phosphate uridylyltransferase (1979), J. Biol. Chem., 254, 10707-10709.
[Mayes 1966] Mayes, J.S.; Hansen, R.G. Galactose 1-phosphate uridyl transferase (1966), Methods Enzymol., 9, 708-713.
[Mayes 1976] Mayes, J.S. Purification, properties, and isozyme pattern of galactose-1-phosphate uridyl transferase from calf liver (1976), Arch. Biochem. Biophys., 172, 715-720.
[Helmer 1981] Helmer, G.R.; Williams, V.P. Purification of galactose-1-phosphate uridylyltransferase from human placenta (1981), Arch. Biochem. Biophys., 210, 573-580.
[Williams 1982] Williams, V.P.; Helmer, G.R.; Fried, C. Human galactose-1-phosphate uridylyltransferase: purification and comparison of the red blood cell and placental enzymes (1982), Arch. Biochem. Biophys., 216, 503-511.
[Williams 1978] Williams, V.P. Purification and some properties of galactose 1-phosphate uridylyltransferase from human red cells (1978), Arch. Biochem. Biophys., 191, 182-191.
[Kelly 1981] Kelly, S.; Sweeney, P.; Schedlbauer, L. Galactose-l-phosphate uridyl transferase activity in red cells of various animal species (1981), Experientia, 37, 550-553.
[Chowdhury 1979] Chowdhury, R.R. Purification & some properties of galactose-1-phosphate uridylyl transferase from E. coli (1979), Indian J. Biochem. Biophys., 16, 273-277.
[Ellis 1983] Ellis, G.; Goldberg, D.M. Galactose-1-phosphate uridylytransferase. UDPglucose:alpha-D-galactose-1-phosphate uridylyltransferase, EC 2.7.7.12 (1983), Methods Enzym. Anal. , 3rd. Ed. (Bergmeyer, H. U. , ed. ), 3, 560-571.
[Banroques 1981] Banroques, J.; Gregori, C.; Schapira, F. Purification and characterization of human erythrocyte uridylyl transferase (1981), Biochim. Biophys. Acta, 657, 374-382.
[Frey 1982] Frey, P.A.; Wong, L.J.; Sheu, K.F.; Yang, S.L. Galactose-1-phosphate uridylyltransferase: detection, isolation, and characterization of the uridylyl enzyme (1982), Methods Enzymol., 87, 20-36.
[Arabshahi 1996] Arabshahi, A.; Ruzicka, F.J.; Geeganage, S.; Frey, P.A. Standard free energies for uridylyl group transfer by hexose-1-P uridylyltransferase and UDP-hexose synthase and for the hydrolysis of uridine 5'-phosphoimidazolate (1996), Biochemistry, 35, 3426-3428.
[Daude 1996] Daude, N.; Lestage, J.; Reichardt, J.K.; Petry, K.G. Expression of galactose-1-phosphate uridyltransferase in the anterior pituitary of rat during the estrous cycle (1996), Neuroendocrinology, 64, 42-48.
[Podskarbi 1996] Podskarbi, T.; Kohlmetz, T.; Gathof, B.S.; Kleinlein, B.; Bieger, W.P.; Gresser, U.; Shin, Y.S. Molecular characterization of Duarte-1 and Duarte-2 variants of galactose-1-phosphate uridyltransferase (1996), J. Inherit. Metab. Dis., 19, 638-644.
[Wells 1997] Wells, L.; Fridovich-Keil, J.L. Biochemical characterization of the S135L allele of galactose-1-phosphate uridylyltransferase associated with galactosaemia (1997), J. Inherit. Metab. Dis., 20, 633-642.
[Ruzicka 1998] Ruzicka, F.J.; Geeganage, S.; Frey, P.A. Kinetic mechanism of UDP-hexose synthase, a point variant of hexose-1-phosphate uridylyltransferase from Escherichia coli (1998), Biochemistry, 37, 11385-11392.
[Lai 1998] Lai, K.; Langley, S.D.; Dembure, P.P.; Hjelm, L.N.; Elsas, L.J.2nd. Duarte allele impairs biostability of galactose-1-phosphate uridyltransferase in human lymphoblasts (1998), Hum. Mutat., 11, 28-38.
[Lai 1999] Lai, K.; Willis, A.C.; Elsas, L.J. The biochemical role of glutamine 188 in human galactose-1-phosphate uridyltransferase (1999), J. Biol. Chem., 274, 6559-6566.
[Leslie 2001] Leslie, N.D.; Bai, S. Functional analysis of the mouse galactose-1-phosphate uridyl transferase (GALT)promoter (2001), Mol. Genet. Metab., 72, 31-38.
[Thoden 1997] Thoden, J.B.; Ruzicka, F.J.; Frey, P.A.; Rayment, I.; Holden, H.M. Structural analysis of the H166G site-directed mutant of galactose 1-phosphate uridylyltransferase complexed with either UDP-glucose or UDP-galactose: detailed description of the nucleotide sugar binding site (1997), Biochemistry, 36, 1212-1222.
[Wedekind 1996] Wedekind, J.E.; Frey, P.A.; Rayment, I. The structure of nucleotidylated histidine-166 of galactose-1-phosphate uridylyltransferase provides insight into phosphoryl group transfer (1996), Biochemistry, 35, 11560-11569.
[Davit-Spraul 1994] Davit-Spraul, A.; Pourci, M.L.; Ng, K.H.; Soni, T.; Lemonnier, A. Regulatory effects of galactose on galactose-1-phosphate uridyltransferase activity on human hepatoblastoma HepG2 cells (1994), FEBS Lett., 354, 232-236.
[Gross 1995] Gross, W.; Schnarrenberger, C. Purification and characterization of a galactose-1-phosphate: UDP-glucose uridyltransferase from the red alga Galdieria sulphuraria (1995), Eur. J. Biochem., 234, 258-263.
[Ruzicka 1995] Ruzicka, F.J.; Wedekind, J.E.; Kim, J.; Rayment, I.; Frey, P.A. Galactose-1-phosphate uridylyltransferase from Escherichia coli, a zinc and iron metalloenzyme (1995), Biochemistry, 34, 5610-5617.
[Shin 1999] Shin, Y.S.; Zschocke, J.; Das, A.M.; Podskarbi, T. Molecular and biochemical basis for variants and deficiency forms of galactose-1-phosphate uridyltransferase (1999), J. Inherit. Metab. Dis., 22, 327-329.
[Quimby 1996] Quimby, B.B.; Wells, L.; Wilkinson, K.D.; Fridovich-Keil, J.L. Functional requirements of the active site position 185 in the human enzyme galactose-1-phosphate uridylyltransferase (1996), J. Biol. Chem., 271, 26835-26842.
[Elsevier 1996] Elsevier, J.P.; Wells, L.; Quimby, B.B.; Fridovich-Keil, J.L. Heterodimer formation and activity in the human enzyme galactose-1-phosphate uridylyltransferase (1996), Proc. Natl. Acad. Sci. USA, 93, 7166-7171.
[Geeganage 1998] Geeganage, S.; Frey, P.A. Transient kinetics of formation and reaction of the uridylyl-enzyme form of galactose-1-P uridylyltransferase and its Q168R-variant: insight into the molecular basis of galactosemia (1998), Biochemistry, 37, 14500-14507.
[Geeganage 1999] Geeganage, S.; Frey, P.A. Significance of metal ions in galactose-1-phosphate uridylyltransferase: an essential structural zinc and a nonessential structural iron (1999), Biochemistry, 38, 13398-13406.
[Crews 2000] Crews, C.; Wilkinson, K.D.; Wells, L.; Perkins, C.; Fridovich-Keil, J.L. Functional consequence of substitutions at residue 171 in human galactose-1-phosphate uridylyltransferase (2000), J. Biol. Chem., 275, 22847-22853.
[Geeganage 2000] Geeganage, S.; Ling, V.W.; Frey, P.A. Roles of two conserved amino acid residues in the active site of galactose-1-phosphate uridylyltransferase: an essential serine and a nonessential cysteine (2000), Biochemistry, 39, 5397-5404.
[Riehman 2001] Riehman, K.; Crews, C.; Fridovich-Keil, J.L. Relationship between genotype, activity, and galactose sensitivity in yeast expressing patient alleles of human galactose-1-phosphate uridylyltransferase (2001), J. Biol. Chem., 276, 10634-10640.
[Christacos 2002] Christacos, N.C.; Fridovich-Keil, J.L. Impact of patient mutations on heterodimer formation and function in human galactose-1-P uridylyltransferase (2002), Mol. Genet. Metab., 76, 319-326.
[Geeganage 2002] Geeganage, S.; Frey, P.A. Galactose-1-phosphate uridylyltransferase: kinetics of formation and reaction of uridylyl-enzyme intermediate in wild-type and specifically mutated uridylyltransferases (2002), Methods Enzymol., 354, 134-148.
[Coffee 2006] Coffee, B.; Hjelm, L.N.; DeLorenzo, A.; Courtney, E.M.; Yu, C.; Muralidharan, K. Characterization of an unusual deletion of the galactose-1-phosphate uridyl transferase (GALT) gene (2006), Genet. Med., 8, 635-640.
[Karas-Kuzelicki 2008] Karas-Kuzelicki, N.; Pfeifer, V.; Lukac-Bajalo, J. Synergistic effect of high lactase activity genotype and galactose-1-phosphate uridyl transferase (GALT) mutations on idiopathic presenile cataract formation (2008), Clin. Biochem., 41, 869-874.
[Prodan-Zitnik 2009] Prodan-Zitnik, I.; Karas-Kuzelicki, N.; Lukac-Bajalo, J. Positive correlation between galactose-1-phosphate uridyltransferase (GALT) and UDP-galactose-4-epimerase (GALE) activities (2009), Clin. Biochem., 42, 1561-1564.
[Carney 2009] Carney, A.E.; Sanders, R.D.; Garza, K.R.; McGaha, L.A.; Bean, L.J.; Coffee, B.W.; Thomas, J.W.; Cutler, D.J.; Kurtkaya, N.L.; Fridovich-Keil, J.L. Origins, distribution and expression of the Duarte-2 (D2) allele of galactose-1-phosphate uridylyltransferase (2009), Hum. Mol. Genet., 18, 1624-1632.
[Satomura 2012] Satomura, T.; Hiraki, A.; Kawai, T.; Kawakami, R.; Ohshima, T.; Sakuraba, H. Expression, purification, crystallization and preliminary X-ray diffraction analysis of a galactose 1-phosphate uridylyltransferase from the hyperthermophilic archaeon Pyrobaculum aerophilum (2012), Acta Crystallogr. Sect. F, 68, 330-332.
[Lindhout 2010] Lindhout, M.; Rubio-Gozalbo, M.E.; Bakker, J.A.; Bierau, J. Direct non-radioactive assay of galactose-1-phosphate:uridyltransferase activity using high performance liquid chromatography (2010), Clin. Chim. Acta, 411, 980-983.
[McCorvie 2011] McCorvie, T.J.; Timson, D.J. The structural and molecular biology of type I galactosemia: enzymology of galactose 1-phosphate uridylyltransferase (2011), IUBMB Life, 63, 694-700.
[Li 2010] Li, M.; Sui, Z.; Kang, K.; Zhang, X.; Zhu, M.; Yan, B. Cloning and analysis of the galactose-1-phosphate uridylyltransferase (galt) gene of Gracilariopsis lemaneiformis (Rhodophyta) and correlation between gene expression and agar synthesis (2010), J. Appl. Phycol., 22, 157-164.
[Siow 2012] Siow, R.; Teo, S.; Ho, W.; Shukor, M.; Phang, S.; Ho, C. Molecular cloning and biochemical characterization of galactose-1-phosphate uridylyltransferase from Gracilaria changii (Rhodophyta) (2012), J. Phycol., 48, 155-162.
[De Bruyn 2013] De Bruyn, F.; Beauprez, J.; Maertens, J.; Soetaert, W.; De Mey, M. Unraveling the Leloir pathway of Bifidobacterium bifidum: significance of the uridylyltransferases (2013), Appl. Environ. Microbiol., 79, 7028-7035.
[Balakrishnan 2016] Balakrishnan, B.; Chen, W.; Tang, M.; Huang, X.; Cakici, D.D.; Siddiqi, A.; Berry, G.; Lai, K. Galactose-1 phosphate uridylyltransferase (GalT) gene: A novel positive regulator of the PI3K/Akt signaling pathway in mouse fibroblasts (2016), Biochem. Biophys. Res. Commun., 470, 205-212.
[McCorvie 2013] McCorvie, T.J.; Gleason, T.J.; Fridovich-Keil, J.L.; Timson, D.J. Misfolding of galactose 1-phosphate uridylyltransferase can result in type I galactosemia (2013), Biochim. Biophys. Acta, 1832, 1279-1293.
[Choi 2014] Choi, R.; Jo, K.I.; Ko, D.H.; Lee, D.H.; Song, J.; Jin, D.K.; Ki, C.S.; Lee, S.Y.; Kim, J.W.; Lee, Y.W.; Park, H.D. Novel GALT variations and mutation spectrum in the Korean population with decreased galactose-1-phosphate uridyltransferase activity (2014), BMC Med. Genet., 15, 94.
[McCorvie 2016] McCorvie, T.J.; Kopec, J.; Pey, A.L.; Fitzpatrick, F.; Patel, D.; Chalk, R.; Shrestha, L.; Yue, W.W. Molecular basis of classic galactosemia from the structure of human galactose 1-phosphate uridylyltransferase (2016), Hum. Mol. Genet., 25, 2234-2244.
[Papachristoforou 2014] Papachristoforou, R.; Petrou, P.P.; Sawyer, H.; Williams, M.; Drousiotou, A. A novel large deletion encompassing the whole of the galactose-1-phosphate uridyltransferase (GALT) gene and extending into the adjacent interleukin 11 receptor alpha (IL11RA) gene causes classic galactosemia associated with additional phenotypic abnormalities (2014), JIMD Rep., 12, 91-98.
[Tran 2015] Tran, T.T.; Liu, Y.; Zwick, M.E.; Ramachandran, D.; Cutler, D.J.; Huang, X.; Berry, G.T.; Fridovich-Keil, J.L. A de novo variant in galactose-1-P uridylyltransferase (GALT) leading to classic galactosemia (2015), JIMD Rep., 19, 1-6.
[Janes 2020] Janes, V.; Grabany, S.; Delbrouck, J.; Vincent, S.P.; Gottschalk, J.; Elling, L.; Hanisch, F.G. Fluorinated galactoses inhibit galactose-1-phosphate uridyltransferase and metabolically induce galactosemia-like phenotypes in HEK-293 cells (2020), Cells, 9, 607 .
[Chen 2017] Chen, W.; Caston, R.; Balakrishnan, B.; Siddiqi, A.; Parmar, K.; Tang, M.; Feng, M.; Lai, K. Assessment of ataxia phenotype in a new mouse model of galactose-1 phosphate uridylyltransferase (GALT) deficiency (2017), J. Inherit. Metab. Dis., 40, 131-137 .
[Rasmussen 2020] Rasmussen, S.A.; Daenzer, J.M.I.; MacWilliams, J.A.; Head, S.T.; Williams, M.B.; Geurts, A.M.; Schroeder, J.P.; Weinshenker, D.; Fridovich-Keil, J.L. A galactose-1-phosphate uridylyltransferase-null rat model of classic galactosemia mimics relevant patient outcomes and reveals tissue-specific and longitudinal differences in galactose metabolism (2020), J. Inherit. Metab. Dis., 43, 518-528 .
[Quan 2018] Quan, K.; Zhu, Z.; Cao, S.; Zhang, F.; Miao, C.; Wen, X.; Huang, X.; Wen, Y.; Wu, R.; Yan, Q.; Huang, Y.; Ma, X.; Han, X.; Zhao, Q. Escherichia coli-derived outer membrane vesicles deliver galactose-1-phosphate uridyltransferase and yield partial protection against Actinobacillus pleuropneumoniae in mice (2018), J. Microbiol. Biotechnol., 28, 2095-2105 .
[De Lucca 2019] De Lucca, M.; Casique, L.; Cornejo, V. Alterations of galactose metabolism caused by deficit of galactose-1-phosphate uridylyltransferase activity An overview of galactosemia type I (2019), Molecular Nutrition: Carbohydrates (ed. Patel V.B.), 2019, 369-395 .
[Zhang 2018] Zhang, F.; Zhao, Q.; Quan, K.; Zhu, Z.; Yang, Y.; Wen, X.; Chang, Y.F.; Huang, X.; Wu, R.; Wen, Y.; Yan, Q.; Huang, Y.; Ma, X.; Han, X.; Cao, S. Galactose-1-phosphate uridyltransferase (GalT), an in vivo-induced antigen of Actinobacillus pleuropneumoniae serovar 5b strain L20, provided immunoprotection against serovar 1 strain MS71 (2018), PLoS ONE, 13, e0198207 .
[Ohshida 2020] Ohshida, T.; Hayashi, J.; Yoneda, K.; Ohshima, T.; Sakuraba, H. Unique active site formation in a novel galactose 1-phosphate uridylyltransferase from the hyperthermophilic archaeon Pyrobaculum aerophilum (2020), Proteins, 88, 669-678 .